MNXR204317: reaction in the MetaNetX namespace

Reaction: (4R,5S)-dethiobiotin (MNXM1020) + S-adenosyl-L-methionine (MNXM1363767) + sulfide(2-) (MNXM730577) = 5'-deoxyadenosine (MNXM1103313) + biotin (MNXM304) + L-methionine (MNXM738804)
Not balanced or not checked.
Compounds:
- (4R,5S)-dethiobiotin (MNXM1020; chebi:149473), C10H17N2O3, charge -1, SMILES C[C@@H]1NC(=O)N[C@@H]1CCCCCC(=O)[O-]
- S-adenosyl-L-methionine (MNXM1363767; chebi:59789), C15H23N6O5S, charge 1, SMILES C[S+](CC[C@H]([NH3+])C(=O)[O-])C[C@H]1O[C@@H](N2C=NC3=C2N=CN=C3N)[C@H](O)[C@@H]1O
- sulfide(2-) (MNXM730577; chebi:15138), S, charge -2, SMILES [S-2]
- 5'-deoxyadenosine (MNXM1103313; chebi:17319), C10H13N5O3, charge 0, SMILES C[C@H]1O[C@@H](N2C=NC3=C2N=CN=C3N)[C@H](O)[C@@H]1O
- biotin (MNXM304; chebi:57586), C10H15N2O3S, charge -1, SMILES O=C([O-])CCCC[C@@H]1SC[C@@H]2NC(=O)N[C@@H]21
- L-methionine (MNXM738804; chebi:57844), C5H11NO2S, charge 0, SMILES CSCC[C@H]([NH3+])C(=O)[O-]

The same reaction in each source database:
- VMH BTS4: S-Adenosyl-L-methionine + Dethiobiotin + Sulfur => h + 5-Deoxyadenosine + L-methionine + Biotin
